CARD11: innate immunity interactions
Curated in InnateDB. Organism: Homo sapiens.

- CARD11 interacts with CASP8 (physical association). coimmunoprecipitation, T cell, T-lymphocyte cell line, PMID 18625728; affinity chromatography technology, PMID 18625728
- CARD11 interacts with COPS5 (physical association). anti bait coimmunoprecipitation, T cell, T-lymphocyte cell line, PMID 19444310; affinity chromatography technology, PMID 19444310
- CARD11 interacts with GPS1 (physical association). anti bait coimmunoprecipitation, T cell, T-lymphocyte cell line, PMID 19444310; affinity chromatography technology, PMID 19444310
- CARD11 interacts with POLR2F (transcriptional regulation; CARD11 dna). chromatin immunoprecipitation assay, lymphocyte, Burkitt lymphoma cell line, PMID 23994473
- CARD11 interacts with TRAF6 (physical association). coimmunoprecipitation, T cell, T-lymphocyte cell line, PMID 18625728; affinity chromatography technology, PMID 18625728
- CARD11 physically interacts with BCL10 (physical interaction). coimmunoprecipitation, T cell, T-lymphocyte cell line, PMID 12154360; anti tag coimmunoprecipitation, kidney cell line, PMID 12154360; two hybrid, PMID 11278692; pull down, PMID 11278692